(2E,6Z)-3,7,11-trimethyldodeca-2,6,10-trien-1-ol (cpd25567) in ModelSEED biochemistry

formula C15H26O, charge 0, mass 222.0; SMILES CC(C)=CCC/C(C)=C\CC/C(C)=C/CO; InChIKey CRDAMVZIKSXKFV-GNESMGCMSA-N

Synonyms: (E,Z)-farnesol; 2-trans,6-cis-farnesol; trans,cis-Farnesol

MetaCyc CPD-9102

Consumed in:
- NADP + (2E,6Z)-3,7,11-trimethyldodeca-2,6,10-trien-1-ol <=> NADPH + H+ + 2-trans,6-trans-Farnesal (rxn35730, EC 1.1.1.71)
- NAD + (2E,6Z)-3,7,11-trimethyldodeca-2,6,10-trien-1-ol <=> NADH + H+ + 2-trans,6-trans-Farnesal (rxn35731, EC 1.1.1.71)
- NADP + (2E,6Z)-3,7,11-trimethyldodeca-2,6,10-trien-1-ol => NADPH + 3 H+ + artemisinic aldehyde (rxn36086, EC 1.1.1.71)
- NAD + (2E,6Z)-3,7,11-trimethyldodeca-2,6,10-trien-1-ol => NADH + 3 H+ + artemisinic aldehyde (rxn36087, EC 1.1.1.71)
- NADP + (2E,6Z)-3,7,11-trimethyldodeca-2,6,10-trien-1-ol => NADPH + H+ + (11R)-dihydroartemisinic aldehyde (rxn36092, EC 1.1.1.71)
- NAD + (2E,6Z)-3,7,11-trimethyldodeca-2,6,10-trien-1-ol => NADH + H+ + (11R)-dihydroartemisinic aldehyde (rxn36093, EC 1.1.1.71)